Increase, DGAT1
Key event 2334, AOP-Wiki

Level of organisation: Molecular
Upstream events: Accumulation, Triglyceride
Downstream events: Increase, Lipid droplet

Part of:
- Mineralocorticoid Receptor Activation Leading to Increased Body Mass Index (AOP 580, as key event)